EC 4.2.1.17: enoyl-CoA hydratase (BRENDA) (part 2 of 3)

Kanazawa, M.; Ohtake, A.; Abe, H.; Yamamoto, S.; Satoh, Y.; Takayanagi, M.; Niimi, H.; Mori, M.; Hashimoto, T. Molecular cloning and sequence analysis of the cDNA for human mitochondrial short-chain enoyl-CoA hydratase (1993), Enzyme Protein, 47, 9-13.
Organisms: Homo sapiens
Protein: ECHS1 (P30084) (the classification is ambiguous because the stereochemistry is not exactly determined)
Natural substrates and products: the enzyme catalyzes the second step of the mitochondrial fatty acid beta-oxidation spiral
Localisation: mitochondrion
Names used: mitochondrial short-chain enoyl-CoA hydratase (the classification is ambiguous because the stereochemistry is not exactly determined); SCEH (the classification is ambiguous because the stereochemistry is not exactly determined)

Minami-Ishii, N.; Taketani, S.; Osumi, T.; Hashimoto, T. Molecular cloning and sequence analysis of the cDNA for rat mitochondrial enoyl-CoA hydratase. Structural and evolutionary relationships linked to the bifunctional enzyme of the peroxisomal beta-oxidation system (1989), Eur. J. Biochem., 185, 73-78.
Organisms: Rattus norvegicus
Protein: Echs1 (P14604)
Localisation: mitochondrion
Source tissue: liver

Engel, C.K.; Kiema, T.R.; Hiltunen, J.K.; Wierenga, R.K. The crystal structure of enoyl-CoA hydratase complexed with octanoyl-CoA reveals the structural adaptations required for binding of a long chain fatty acid-CoA molecule (1998), J. Mol. Biol., 275, 847-859 .
Organisms: Rattus norvegicus
Protein: the classification is ambiguous because the stereochemistry is not exactly determined
Inhibitors (-): octanoyl-CoA
Localisation: mitochondrion
Crystal structure: structure of enoyl-Coenzyme A (CoA) hydratase, co-crystallised with the inhibitor octanoyl-CoA, refined at a resolution of 2.4 A
Names used: enoyl-CoA hydratase (the classification is ambiguous because the stereochemistry is not exactly determined)

Binstock, J.F.; Schulz, H. Fatty acid oxidation complex from Escherichia coli (1981), Methods Enzymol., 71, 403-411 .
Organisms: Escherichia coli
Protein: The classification is ambiguous because the stereochemistry of the reaction product is not exactly determined
Substrates and products: crotonyl-CoA + H2O -> ? (the classification is ambiguous because the stereochemistry is not exactly determined); decenoyl-CoA + H2O -> ? (the classification is ambiguous because the stereochemistry is not exactly determined)
KM: 0.008 mM for 2-decenoyl-CoA; 0.05 mM for crotonyl-CoA
Post-translational modification: lipoprotein (multienzyme complex of fatty acid oxidation: EC4.2.1.17/EC1.1.1.35/EC2.3.1.16/EC5.1.2.3/EC5.3.3.3 contains phospholipid)
Molecular weight: MW of multienzyme complex of fatty acid oxidation, EC 4.2.1.17/EC 1.1.1.35/EC 2.3.1.16/EC 5.1.2.3/EC 5.3.3.3: 270000-300000 Da
Purification: multienzyme complex of fatty acid oxidation: EC4.2.1.17/EC1.1.1.35/EC2.3.1.16/EC5.1.2.3/EC5.3.3.3
Names used: crotonase (multienzyme of fatty acid oxidation contains in addition to enoyl-CoA hydratase, EC 1.1.1.35 (L-3-hydroxyacyl-CoA dehydrogenase), EC 2.3.1.16 (3-ketoacyl-CoA thiolase), EC 5.1.2.2 (3-hydroxyacyl-CoA epimerase) and EC 5.3.3.3 (DELTA3-cis-DELTA2-trans-enoyl-CoA isomerase))

Hiromasa, Y.; Yan, X.; Roche, T.E. Specific ion influences on self-association of pyruvate dehydrogenase kinase isoform 2 (PDHK2), binding of PDHK2 to the L2 lipoyl domain, and effects of the lipoyl group-binding site inhibitor, Nov3r (2008), Biochemistry, 47, 2312-2324.
Organisms: Homo sapiens, Mus musculus, Rattus norvegicus
Function: malfunction (siRNA-mediated knockdown of ECHS1 in the murine hepatocyte cell line alpha mouse liver 12 demonstrate increased cellular lipid accumulation induced by free fatty acid overload. Administering ECHS1 siRNA specifically reduces the expression of ECHS1 protein in mice liver, which significantly exacerbates the hepatic steatosis induced by an high fat diet) [Mus musculus]
Expression: down-regulated (a proteomic approach is applied to examine the effect of high fat diet on the liver proteome during the progression of nonalcoholic fatty liver disease. Male rats fed an high-fat diet for 4, 12, and 24 weeks show a reduced protein level of ECHS1) [Rattus norvegicus]; down-regulated (ECHS1 expression level in patients with simple steatosis is reduced) [Homo sapiens]
Source tissue: AML-12 cell [Mus musculus]; liver [Mus musculus, Homo sapiens, Rattus norvegicus]
Application: medicine (ECHS1 down-regulation contributes to high-fat diet-induced hepatic steatosis) [Mus musculus, Homo sapiens, Rattus norvegicus]
Names used: ECHS1 [Mus musculus, Homo sapiens, Rattus norvegicus]; enoyl-CoA hydratase [Mus musculus, Homo sapiens, Rattus norvegicus]

Kasaragod, P.; Venkatesan, R.; Kiema, T.R.; Hiltunen, J.K.; Wierenga, R.K. The crystal structure of liganded rat peroxisomal multifunctional enzyme type 1: a flexible molecule with two interconnected active sites (2010), J. Biol. Chem., 285, 24089-24098.
Organisms: Rattus norvegicus
Protein: Ehhadh (P07896)
Substrates and products: (2E)-enoyl-CoA + H2O -> (3S)-hydroxyacyl-CoA (2E-enoyl-CoA is the product of the DELTA3,DELTA2-enoyl-CoA isomerase (EC 5.3.3.8) reaction, which subsequently is converted into (3S)-hydroxyacyl-CoA in the hydration step)
Function: physiological function (the multifunctional enzyme is involved in an alpha-methylacyl-CoAracemase-MFE2 independent synthesis pathway of bile acids from (24S)-hydroxyoxisterols, is involved in the beta-oxidation of long chain dicarboxylic acids)
Localisation: peroxisome
Source tissue: liver
Crystal structure: at 2.8 A resolution, multidomain protein having 5 domains: A, B, C, D, and E. The N-terminal part has a crotonase fold, which builds the active site for the DELTA3,DELTA2-enoyl-CoA isomerase (EC 5.3.3.8) and DELTA2-enoyl-CoA hydratase-1
Cloning: expressed in Escherichis coli BL21(DE3)
Purification: purified from rat liver
Names used: DELTA2-enoyl-CoA hydratase-1; rat peroxisomal multifunctional enzyme type 1; rpMFE1

Frandi, A.; Zucca, P.; Marvasi, M.; Mastromei, G.; Sanjust, E.; Perito, B. Bacillus subtilis fadB (ysiB) gene encodes an enoyl-CoA hydratase (2011), Ann. Microbiol., 61, 371-374.
Organisms: Bacillus subtilis, Bacillus subtilis 168
Protein: gene fadB or ysiB [Bacillus subtilis, Bacillus subtilis 168]
Natural substrates and products: stereoselectivity of 2-enoyl-CoA dehydratase [Bacillus subtilis, Bacillus subtilis 168]
Function: physiological function (FadRBs or YsiA is a transcriptional regulatory protein which negatively regulates the expression of beta-oxidation genes including those belonging to the lcfA operon, including fadRBs or ysiA. FadBBs is active in the hydratation of crotonyl-CoA, supporting the possibility of its direct involvement in the beta-oxidation pathway) [Bacillus subtilis]
pH optimum: 7.5 (assay at) [Bacillus subtilis]
Temperature optimum: 25 °C (assay at) [Bacillus subtilis]
Cloning: expression of recombinant His6-tagged FadB from pET21b-fadBBs in Escherichia coli strain BL21(DE3) [Bacillus subtilis]
Names used: FadRBs [Bacillus subtilis]; YsiA [Bacillus subtilis]

Fould, B.; Garlatti, V.; Neumann, E.; Fenel, D.; Gaboriaud, C.; Arlaud, G.J. Structural and functional characterization of the recombinant human mitochondrial trifunctional protein (2010), Biochemistry, 49, 8608-8617.
Organisms: Homo sapiens
Substrates and products: recombinant TFP interacts strongly with cardiolipin and phosphatidylcholine
Inhibitors (-): the enzyme is controlled by feed-back inhibition, overview
Function: metabolism (the human mitochondrial trifunctional protein enoyl-CoA hydratase is a multienzyme complex involved in fatty acid beta-oxidation. The pathway shows feed-back inhibition, overview); physiological function (recombinant enoyl-CoA hydratase displays 2-enoyl-CoA hydratase, L-3-hydroxyacyl-CoA dehydrogenase, EC 1.1.1.35, and 3-ketoacyl-CoA thiolase, EC 2.3.1.16, activities)
Localisation: mitochondrial inner membrane
Subunits: the alpha and beta subunits of the human mitochondrial trifunctional protein enoyl-CoA hydratase are part of the multienzyme complex, with predominance of alpha2beta2 and alpha4beta4 complexes, with higher order oligomers; oligomer (x * 79014, alpha-subunit, + x * 49291, beta-subunit, mass spectrometry and gel filtration)
Molecular weight: 49291 Da (x * 79014, alpha-subunit, + x * 49291, beta-subunit, mass spectrometry and gel filtration); 79014 Da (x * 79014, alpha-subunit, + x * 49291, beta-subunit, mass spectrometry and gel filtration); 460000 Da (about, enoyl-CoA hydratase complex, gel filtration)
pH optimum: 9 (assay at)
Temperature optimum: 37 °C (assay at)
Cloning: co-expression of His-tagged alpha- and beta-subunits in Escherichia coli strain Rosetta-2(DE3)
Purification: recombinant alpha- and His-tagged beta-subunits from Escherichia coli by nickel affinity chromatography to homogeneity
Names used: 2-enoyl-CoA hydratase; ECH

Zhang, J.; Song, M.; Wang, J.; Sun, M.; Wang, B.; Li, R.; Huang, Y.; Hou, L.; Jin, Y.; Wang, M.; Tang, J. Enoyl coenzyme A hydratase 1 is an important factor in the lymphatic metastasis of tumors (2011), Biomed. Pharmacother., 65, 157-162.
Organisms: Mus musculus
Function: malfunction (Ech1 shRNA interference decreases Hca-F cell proliferation and the in situ adhesive capacity of Hca-F cells to lymph nodes, phenotype, overview)
Source tissue: Hca-F cell (a hepatocarcinoma cell line. Expression of Ech1 is upregulated in the Hca-F cell line)
Names used: ECH1; enoyl coenzyme A hydratase 1

Liu, X.; Feng, R.; Du, L. The role of enoyl-CoA hydratase short chain 1 and peroxiredoxin 3 in PP2-induced apoptosis in human breast cancer MCF-7 cells (2010), FEBS Lett., 584, 3185-3192.
Organisms: Homo sapiens
Function: key role of ECHS1 and PRDX3 in regulation of 4-amino-5-(4-chlorophenyl)-7-(t-butyl)pyrazolo[3,4-d]pyrimidine, PP2, -induced apoptosis, downregulation of ECHS1 and PRDX3 potentiates PP2-induced apoptosis in MCF-7 cells, overview
Expression: down-regulated (ECHS1 is downregulated by 4-amino-5-(4-chlorophenyl)-7-(t-butyl)pyrazolo[3,4-d]pyrimidine, i.e. PP2, that induces apoptosis in breast cancer MCF-7 cells)
Source tissue: MCF-7 cell
Names used: ECHS1; enoyl-CoA hydratase short chain 1

Mohrig, J.R.; Reiter, N.J.; Kirk, R.; Zawadski, M.R.; Lamarre-Vincent, N. Effect of buffer general acid-base catalysis on the stereoselectivity of ester and thioester H/D exchange in D2O (2011), J. Am. Chem. Soc., 133, 5124-5128.
Organisms: Homo sapiens
Reaction and mechanism: (3S)-3-hydroxyacyl-CoA = trans-2(or 3)-enoyl-CoA + H2O (reaction mechanism, overview)
Natural substrates and products: catalysis by enoyl-CoA hydratase involves two glutamic acid residues at the active site, which are part of a hydrogen bonding network with the molecule of water that is added to the CdC.17 The C-2 deuteron is transferred by a glutamic acid residue acting as a Bronsted general acid. Buffer effect on the stereoselectivity of protonation of an enolate anion with a Bronsted acid that, overview

Arent, S.; Christensen, C.E.; Pye, V.E.; N?rgaard, A.; Henriksen, A. The multifunctional protein in peroxisomal beta-oxidation: structure and substrate specificity of the Arabidopsis thaliana protein MFP2 (2010), J. Biol. Chem., 285, 24066-24077.
Organisms: Arabidopsis thaliana
Protein: MFP2 (Q9ZPI5)
Natural substrates and products: (3S)-3-hydroxyacyl-CoA -> (E)-2(or 3)-enoyl-CoA + H2O
Substrates and products: substrates are enoyl-CoA chains of C4-C14, neither AtMFP2 nor AtAIM1 efficiently degrade enoyl chains longer than C14-CoA, substrate specificity in vitro with 2-trans-enoyl-CoA substrates, AIM perfers th C4 substrate, while MFE2 prefers the C8 substrate, overview
Specific activity: 2-enoyl-CoA substrate specificity of MFE2 and AIM, overview
Function: metabolism (two multifunctional peroxisomal isozymes, MFP2 and AIM1, both with 2-trans-enoyl-CoA hydratase and L-3-hydroxyacyl-CoA dehydrogenase activities, function in Arabidopsis thaliana peroxisomal beta-oxidation, where fatty acids are degraded by the sequential removal of two carbon units)
Localisation: peroxisome
pH optimum: 8.5 (assay at)
Temperature optimum: 27 °C (assay at)
Crystal structure: purified recombinant His-tagged wild-type and SeMet-labeled AtMFP2, X-ray diffraction structure determination and analysis at 2.5-2.7 A resolution
Cloning: recombinant expression of His-tagged AtMFP2 in Escherichia coli strain BL21(DE3) for the wild-type enzyme, and in Escherichia coli strain B834(DE3) for the selenomethionine-labeled variant
Purification: recombinant His-tagged wild-type and SeMet-labeled AtMFP2 from Escherichia coli strains BL21(DE3) and B834(DE3), respectively, by nickel affinity chromatography and gel filtration
Names used: AIM1; MFP2

Teufel, R.; Mascaraque, V.; Ismail, W.; Voss, M.; Perera, J.; Eisenreich, W.; Haehnel, W.; Fuchs, G. Bacterial phenylalanine and phenylacetate catabolic pathway revealed (2010), Proc. Natl. Acad. Sci. USA, 107, 14390-14395.
Organisms: Escherichia coli, Pseudomonas putida, Pseudomonas sp., Pseudomonas sp. Y2
Protein: paaF (P76082) (gene paaF encoded in the paa gene cluster) [Escherichia coli]; gene paaF encoded in the paa gene cluster [Pseudomonas putida, Pseudomonas sp., Pseudomonas sp. Y2]
Natural substrates and products: 2,3-didehydroadipyl-CoA + H2O <=> (3S)-3-hydroxyadipyl-CoA [Pseudomonas sp., Pseudomonas putida, Escherichia coli, Pseudomonas sp. Y2]
Substrates and products: 2,3-didehydroadipyl-CoA + H2O <=> (3S)-3-hydroxyadipyl-CoA (substrate and product identification by mass spectrometry) [Pseudomonas sp., Pseudomonas putida, Escherichia coli, Pseudomonas sp. Y2]
Function: metabolism (the enzyme catalyzes a reaction step of the beta-oxidation, as part of the catabolic gene cluster for phenylacetate degradation, overview) [Escherichia coli]; metabolism (the enzyme catalyzes a reaction step of the beta-oxidation, overview) [Pseudomonas sp., Pseudomonas putida]
Names used: 2,3-dehydroadipyl-CoA hydratase [Pseudomonas sp., Pseudomonas putida, Escherichia coli]; PaaF is a member of the crotonase superfamily [Pseudomonas sp., Pseudomonas putida, Escherichia coli]; PaaF [Pseudomonas sp., Pseudomonas putida, Escherichia coli]

Forster-Fromme, K.; Jendrossek, D. Catabolism of citronellol and related acyclic terpenoids in pseudomonads (2010), Appl. Microbiol. Biotechnol., 87, 859-869.
Organisms: Pseudomonas aeruginosa, Pseudomonas citronellolis
Natural substrates and products: (2E)-5-methylhexa-2,4-dienoyl-CoA + H2O -> 3-hydroxy-5-methylhex-4-enoyl-CoA [Pseudomonas aeruginosa, Pseudomonas citronellolis]
Function: metabolism (the enzyme catalyzes a reaction of the beta-oxidation, overview) [Pseudomonas aeruginosa, Pseudomonas citronellolis]
Names used: enoyl-CoA hydratase [Pseudomonas aeruginosa, Pseudomonas citronellolis]

Hawkins, A.B.; Adams, M.W.; Kelly, R.M. Conversion of 4-hydroxybutyrate to acetyl coenzyme A and its anapleurosis in the Metallosphaera sedula 3-hydroxypropionate/4-hydroxybutyrate carbon fixation pathway (2014), Appl. Environ. Microbiol., 80, 2536-2545.
Organisms: Metallosphaera sedula, Metallosphaera sedula DSM 5348
Natural substrates and products: (S)-3-hydroxybutyryl-CoA <=> crotonoyl-CoA + H2O [Metallosphaera sedula, Metallosphaera sedula DSM 5348]; crotonoyl-CoA + H2O <=> (S)-3-hydroxybutyryl-CoA [Metallosphaera sedula, Metallosphaera sedula DSM 5348]
Cofactors: NADH [Metallosphaera sedula]
KM: 0.06 mM for (S)-3-hydroxybutyryl-CoA (at pH 7.0 and 70°C) [Metallosphaera sedula]; 0.07 mM for crotonoyl-CoA (at pH 7.0 and 70°C) [Metallosphaera sedula]
kcat: 15 s-1 for (S)-3-hydroxybutyryl-CoA (at pH 7.0 and 70°C) [Metallosphaera sedula]; 19 s-1 for crotonoyl-CoA (at pH 7.0 and 70°C) [Metallosphaera sedula]
kcat/KM: 260 mM-1 s-1 for crotonoyl-CoA (at pH 7.0 and 70°C) [Metallosphaera sedula]; 260 mM-1 s-1 for (S)-3-hydroxybutyryl-CoA (at pH 7.0 and 70°C) [Metallosphaera sedula]
Cloning: expressed in Escherichia coli Rosetta 2 (DE3) cells [Metallosphaera sedula]
Purification: Q-Sepharose column chromatography and Superdex 200 gel filtration [Metallosphaera sedula]
Names used: CCH/HBCD [Metallosphaera sedula]; crotonyl-CoA hydratase [Metallosphaera sedula]

Amari, D.T.; Marques, C.N.; Davies, D.G. The putative enoyl-coenzyme A hydratase DspI is required for production of the Pseudomonas aeruginosa biofilm dispersion autoinducer cis-2-decenoic acid (2013), J. Bacteriol., 195, 4600-4610.
Organisms: Pseudomonas aeruginosa
Protein: PA0745 (Q9I5I4) (gene dspI or PA14_54640 (PA0745))
Function: malfunction (inactivation of dspI abolishes biofilm dispersion autoinduction in continuous cultures of Pseudommonas aeruginosa and results in biofilms that are significantly greater in thickness and biomass compared to the parental wild-type strain. But dispersion can be induced in dspI mutants by the exogenous addition of synthetic cis-2-decenoic acid or by complementation of DELTAdspI in trans under the control of an arabinose-inducible promoter); transcript abundance of dspI correlates with cell density; physiological function (the enzyme is responsible for catalyzing the formation of alpha,beta-unsaturated fatty acids and dspI is essential for production of cis-2-decenoic acid, and it is required for synthesis of the biofilm dispersion autoinducer cis-2-decenoic acid in the human pathogen Pseudomonas aeruginosa. Expression of dspI is correlated with cell density during planktonic and biofilm growth)
Source tissue: high expression levels of dspI in planktonic and biofilm cells
Variants: generation of a deletion mutant strain DELTAdspI, functional complementation of DELTAdspI, overview
Cloning: gene dspI, quantitative reverse transcriptase PCR expression analysis. Gene dspI is co-transcribed with the upstream genes PA14_54620 and PA14_54630
Names used: enoyl-CoA hydratase/isomerase; enoyl-coenzyme A hydratase/isomerase

Abdel-Mawgoud, A.; Lepine, F.; Deziel, E. A chiral high-performance liquid chromatography-tandem mass spectrometry method for the stereospecific analysis of enoyl-coenzyme A hydratases/isomerases (2013), J. Chromatogr. A, 1306, 37-43.
Organisms: Escherichia coli, Pseudomonas aeruginosa
Substrates and products: 2 trans-2-decenoyl-CoA + 2 H2O -> (3S)-3-hydroxydecanoyl-CoA + (3R)-3-hydroxydecanoyl-CoA (Pseudomonas aeruginosa enzyme activity is of both the ECH-1 and ECH-2 type; product: R- and S-enantiomers of produced 3-hydroxydecanoate are nearly equally abundant in case of Pseudomonas aeruginosa) [Pseudomonas aeruginosa]; development of a chiral high-performance liquid chromatography-tandem mass spectrometry method for analysis of stereospecificity of enoyl-coenzyme A hydratases/isomerases, including reaction of the 3-hydroxyl group on the chiral carbon with 3,5-dimethylphenyl isocyanate, resolving of the resulting urethane derivatives, and monitoring of the liberated free hydroxy fatty acid fragment ion, detailed overview [Escherichia coli, Pseudomonas aeruginosa]; trans-2-decenoyl-CoA + H2O -> (3S)-3-hydroxydecanoyl-CoA (Escherichia coli enzyme activity is of the S-specific ECH-1 type; product: the distribution of R- and S-enantiomers of produced 3-hydroxydecanoate is in favour of the S-enantiomer in case of Escherichia coli) [Escherichia coli]; trans-2-decenoyl-CoA + H2O -> (3R)-3-hydroxydecanoyl-CoA (Escherichia coli enzyme activity is of the S-specific ECH-1 type; product: the distribution of R- and S-enantiomers of produced 3-hydroxydecanoate is in favour of the S-enantiomer in case of Escherichia coli) [Escherichia coli]
pH optimum: 8 (assay at) [Escherichia coli, Pseudomonas aeruginosa]
Temperature optimum: 30 °C (assay at) [Escherichia coli, Pseudomonas aeruginosa]
Names used: ECH-1 (S-specific) [Escherichia coli, Pseudomonas aeruginosa]; ECH-2 (R-specific) [Escherichia coli, Pseudomonas aeruginosa]; R-3-hydroxyacyl-CoA enoyl-CoA hydratase [Pseudomonas aeruginosa]; R-3-hydroxyacyl-CoA enoyl-CoA hydratases [Escherichia coli]; S-3-hydroxyacyl-CoA enoyl-CoA hydratase [Pseudomonas aeruginosa]; S-3-hydroxyacyl-CoA enoyl-CoA hydratases [Escherichia coli]

Tsuchida, S.; Kawamoto, K.; Nunome, K.; Hamaue, N.; Yoshimura, T.; Aoki, T.; Kurosawa, T. Analysis of enoyl-coenzyme A hydratase activity and its stereospecificity using high-performance liquid chromatography equipped with chiral separation column (2011), J. Oleo Sci., 60, 221-228.
Organisms: Rattus norvegicus
Natural substrates and products: (3R)-3-hydroxyacyl-CoA is a peroxisomal specific intermediate
Substrates and products: development and evaluation of a quantitative product separation method by a chiral column chromatography, overview; trans-2-hexadecenoyl-CoA + H2O -> (3S)-3-hydroxyhexadecanoyl-CoA + (3R)-3-hydroxyhexadecanoyl-CoA (rat liver homogenate enzyme activity is (S)-specific; product: (3S)-3-hydroxyhexadecanoyl-CoA is the dominant product)
Localisation: mitochondrion; peroxisome
Source tissue: liver
Thermal stability: 60 °C (liver cell homogenate, 2 min, production of (3R)-3-hydroxyhexadecanoyl-CoA is remarkably decreased after heat treatment, while production of (3S)-3-hydroxyhexadecanoyl-CoA remains stable)
Names used: enoyl-coenzyme A hydratase

Jabeen, U.; Salim, A. Sequence analysis and structure prediction of enoyl-CoA hydratase from Avicennia marina: implication of various amino acid residues on substrate-enzyme interactions (2013), Phytochemistry, 94, 36-44.
Organisms: Avicennia marina
Protein: Q9SE41
Inhibitors (-): acetoacetyl-CoA competitive inhibitor, binding structure, overview; octanoyl-CoA competitive inhibitor, binding structure, overview
Function: identification of residues involved in the ligand-enzyme interaction, homology modeling: the carbonyl group of hexadienoyl-CoA forms H-bonds with Ala32, Gly34, Val36 and Gly83. Phosphate groups of the substrate form two ionic bonds with Arg28. The enzyme shows few distinct structural changes which include structural variation in the mobile loop, formation and loss of certain interactions between the active site residues and substrates. AMECH is a monofunctional enzyme and has one catalytic glutamic acid Glu106, an essential catalytic residue. Asp114 might also be involved in the reaction mechanism, overview; physiological function enoyl-CoA hydratase is one of the enzymes involved in the peroxisomal beta-oxidation cycle
Names used: AMECH

Nagata, R.; Kawaji, S.; Mori, Y. Use of enoyl coenzyme A hydratase of Mycobacterium avium subsp. paratuberculosis for the serological diagnosis of Johnes disease (2013), Vet. Immunol. Immunopathol., 155, 253-258.
Organisms: Mycobacterium avium, Mycobacterium avium ATCC 19698
Protein: subsp. paratuberculosis, gene echA12 2 or MAP1197 [Mycobacterium avium, Mycobacterium avium ATCC 19698]
Cloning: gene echA12 2, DNA and amino acid sequence determination and analysis, overexpression of N-terminally His-tagged enzyme in Escherichia coli in inclusion bodies [Mycobacterium avium]
Purification: refolded recombinant N-terminally His-tagged enzyme expresssed in Escherichia coli by nickel affinity chromatography [Mycobacterium avium]
Renaturation: recombinant N-terminally His-tagged enzyme from Escherichia coli inclusion bodies in 20 mM Tris-HCl, 500 mM NaCl, pH 7.5, by addition of 8 M urea and protease inhibitors [Mycobacterium avium]

Lohans, C.; Wang, D.; Wang, J.; Hamed, R.; Schofield, C. Crotonases natures exceedingly convertible catalysts (2017), ACS Catal., 7, 6587-6599 .
Organisms: Rattus norvegicus, Streptomyces sp. V-1
Protein: Ehhadh (P07896), Echs1 (P14604) [Rattus norvegicus]
Reaction and mechanism: (3S)-3-hydroxyacyl-CoA = trans-2(or 3)-enoyl-CoA + H2O (the CoA moiety of the substrate adopts the typical horseshoe conformation in a binding pocket formed from two adjacent monomers, while the active site catalytic residues are provided by a single monomer. The active site of rat liver mitochondrial ECH contains an oxyanion hole formed from the backbone amides of Gly141 and Ala98, which serves to polarize the carbonyl group of the alpha,beta-unsaturated enoyl-CoA substrate and stabilize the enolate intermediate. Two active site glutamate residues (Glu144 and Glu164) are proposed to act as a general base(s) for the conjugate addition of water onto the substrate enone and to protonate the resultant enolate) [Rattus norvegicus]
Natural substrates and products: crotonyl-CoA + H2O <=> (3S)-hydroxybutyryl-CoA [Rattus norvegicus, Streptomyces sp. V-1]; feruloyl-CoA + H2O <=> 3-(4-hydroxy-3-methoxyphenyl)propanoyl-CoA (formation of the precursor of vanillin) [Streptomyces sp. V-1]; methacrylyl-CoA + H2O <=> 3-hydroxy-2-methylpropanoyl-CoA [Rattus norvegicus, Streptomyces sp. V-1]; methacrylyl-CoA + H2O <=> ? [Rattus norvegicus]
Substrates and products: enzyme ECH displays activity toward unsaturated CoA thioesters with different chain lengths, although the turnover rate decreases for longer substrates [Rattus norvegicus, Streptomyces sp. V-1]
Function: evolution (the crotonases comprise a widely distributed enzyme superfamily that has multiple roles in both primary and secondary metabolism. Enoyl-CoA hydratase (ECH) and enoyl-CoA isomerase (ECI) are prototypical crotonases. The term crotonase has been used to refer specifically to ECH, but it is also used to refer to the entirety of the superfamily of enzymes bearing the crotonase-type fold) [Streptomyces sp. V-1]; evolution (the crotonases comprise a widely distributed enzyme superfamily that has multiple roles in both primary and secondary metabolism. Enoyl-CoA hydratase (ECH) and enoyl-CoA isomerase (ECI) are prototypical crotonases. The term crotonase has been used to refer specifically to ECH, but it is also used to refer to the entirety of the superfamily of enzymes bearing the crotonase-type fold. Some enzymes (e.g. rat peroxisomal multifunctional enzyme, type 1) have both ECH and ECI activities. These enzymes employ an active site with two glutamate residues. Rat mitochondrial ECH-1 (which has the two glutamate residues typical of ECH) has isomerase activity, albeit much lower than its hydratase activity. While the hydratase activity depends on both glutamate residues, the isomerase activity (as with dedicated ECI enzymes) relies mostly on a single glutamate) [Rattus norvegicus]; evolution (the crotonases comprise a widely distributed enzyme superfamily that has multiple roles in both primary and secondary metabolism. Enoyl-CoA hydratase (ECH) and enoyl-CoA isomerase (ECI) are prototypical crotonases. The term crotonase has been used to refer specifically to ECH, but it is also used to refer to the entirety of the superfamily of enzymes bearing the crotonase-type fold. Some enzymes, e.g. rat peroxisomal multifunctional enzyme, type 1, have both ECH and ECI activities. These enzymes employ an active site with two glutamate residues. Through the use of an additional domain, some multifunctional crotonase enzymes can also catalyze a further step in fatty acid catabolism, i.e. the oxidation of the enoyl-CoA hydratase product. While the hydratase activity depends on both glutamate residues, the isomerase activity (as with dedicated ECI enzymes) relies mostly on a single glutamate) [Rattus norvegicus]; malfunction (while mutation of Glu144 to alanine in this enzyme diminishes the isomerase activity by 10fold, mutation of Glu164 to alanine decreases the isomerase activity 1000fold, the hydratase activity is decreased 2000fold for both mutants) [Rattus norvegicus]; metabolism (the prototypical crotonases enoyl-CoA hydratase (ECH) and enoyl-CoA isomerase (ECI) are crucially involved in the beta-oxidation pathway of fatty acid metabolism) [Rattus norvegicus, Streptomyces sp. V-1]; physiological function (prototypical crotonase enoyl-CoA hydratase (ECH) and enoyl-CoA isomerase (ECI) are crucially involved in the beta-oxidation pathway of fatty acid metabolism. Enzyme ECH catalyzes the second step of the beta-oxidation pathway: i.e. the syn addition of a water molecule across the double bond of an alpha,beta-unsaturated enoyl-CoA thioester substrate, e.g. crotonyl or methacrylyl-CoA) [Rattus norvegicus]; physiological function (prototypical crotonase enoyl-CoA hydratase (ECH) is crucially involved in the beta-oxidation pathway of fatty acid metabolism. Enzyme ECH catalyzes the second step of the beta-oxidation pathway: i.e. the syn addition of a water molecule across the double bond of an alpha,beta-unsaturated enoyl-CoA thioester substrate, e.g. crotonyl or methacrylyl-CoA. Rat mitochondrial ECH-1 (which has the two glutamate residues typical of ECH) has isomerase activity, albeit much lower than its hydratase activity) [Rattus norvegicus]; physiological function (prototypical crotonase enoyl-CoA hydratase (ECH) is crucially involved in the beta-oxidation pathway of fatty acid metabolism. Enzyme ECH catalyzes the second step of the beta-oxidation pathway: i.e. the syn addition of a water molecule across the double bond of an alpha,beta-unsaturated enoyl-CoA thioester substrate, e.g. crotonyl or methacrylyl-CoA. The enzyme is also involved in the formation of vanillin, combined with aldolase activity) [Streptomyces sp. V-1]
Localisation: mitochondrion [Rattus norvegicus]; peroxisome [Rattus norvegicus]
Source tissue: liver [Rattus norvegicus]
Subunits: homohexamer (the ECH structure adopts a functional hexamer comprising two stacked trimers) [Rattus norvegicus, Streptomyces sp. V-1]
Names used: crotonase [Rattus norvegicus, Streptomyces sp. V-1]; ECH [Rattus norvegicus, Streptomyces sp. V-1]; ECH-1 [Rattus norvegicus]; enoyl-CoA hydratase 1 (UniProt) [Rattus norvegicus]; PBE [Rattus norvegicus]; PBFE [Rattus norvegicus]; peroxisomal bifunctional enzyme (UniProt) [Rattus norvegicus]; peroxisomal multifunctional enzyme, type 1 [Rattus norvegicus]; SCEH [Rattus norvegicus]

Zhang, Y.; Yang, X.; Yu, H.; Ma, G. Theoretical insight into the catalytic mechanism of enoyl-CoA hydratase (2017), Acta Chim. Sin., 75, 494-500 .
Organisms: Homo sapiens
Protein: ECHS1 (P30084)
Reaction and mechanism: (3S)-3-hydroxyacyl-CoA = trans-2(or 3)-enoyl-CoA + H2O (reaction mechansim of enoyl-CoA hydration, overview)
Natural substrates and products: 4-(N,N-dimethylamino)cinnamoyl-CoA + H2O -> ?; crotonyl-CoA + H2O <=> 3-hydroxybutyryl-CoA
Substrates and products: 4-(N,N-dimethylamino)cinnamoyl-CoA + H2O <=> ?; crotonyl-CoA + H2O <=> 3-hydroxybutyryl-CoA (preferred substrate)
Function: molecular mechanism analysis by density functional theory methods, overview. Residue Glu164 functions as the acid/base in catalysis. And although Glu144 is not directly involved in hydration, it induces the catalytic water molecule to locate in ideal orientation to attack the double bond of substrate by hydrogen-bonding interaction. The backbone NH groups of Ala98 and Gly141 form an oxyanion whole with substrate carbonyl oxygen, playing a key role in substrate binding and stabilization of generated transition states and intermediates; physiological function (the enzyme is the second requisite enzyme in the beta-oxidation pathway of fatty acids that catalyzes the syn hydration of alpha,beta-unsaturated thiolester substrates)
Localisation: mitochondrion
Names used: ECH; enoyl-CoA hydratase

Volodina, E.; Steinbuechel, A. (S)-3-hydroxyacyl-CoA dehydrogenase/enoyl-CoA hydratase (FadB') from fatty acid degradation operon of Ralstonia eutropha H16 (2014), AMB Express, 4, 1-9 .
Organisms: Cupriavidus necator, Cupriavidus necator DSM 428
Protein: H16_A0461 (Q0KEG0) (enzyme shos enoyl-CoA hydratase activity, and a 3-hydroxyacyl-CoA dehydrogenase activity) [Cupriavidus necator, Cupriavidus necator DSM 428]
Substrates and products: (S)-3-hydroxybutyryl-CoA <=> crotonoyl-CoA + H2O [Cupriavidus necator, Cupriavidus necator DSM 428]; crotonoyl-CoA + H2O <=> (S)-3-hydroxybutyryl-CoA [Cupriavidus necator, Cupriavidus necator DSM 428]
Inhibitors (-): acetyl-CoA (0.1 mM, 70% inhibition) [Cupriavidus necator]; CoA (0.1 mM, 30% inhibition) [Cupriavidus necator]; propionyl-CoA (0.1 mM, 60% inhibition) [Cupriavidus necator]
Specific activity: 98 µmol/min/mg (substrate crotonoyl-CoA, pH 7.0, 30°C) [Cupriavidus necator]
Subunits: monomer (1 * 85900, calculated from sequence, 1 * 86000, SDS-PAGE) [Cupriavidus necator]
Molecular weight: 87000 Da (gel fitrlation) [Cupriavidus necator]
pH range: 6-7 [Cupriavidus necator]
pI: 7.7 (calculated from sequence) [Cupriavidus necator]
Storage: -20°C, 50% (v/v) glycerol, more than one month without loss of activity [Cupriavidus necator]
Cloning: expression in Escherichia coli [Cupriavidus necator]
Names used: FadB' [Cupriavidus necator]; H16_A0461 [Cupriavidus necator]